EC 2.4.1.90: N-acetyllactosamine synthase

Other names: acetyllactosamine synthetase; N-acetylglucosamine (beta1,4)galactosyltransferase; NAL synthetase; UDP-galactose-N-acetylglucosamine beta-D-galactosyltransferase; UDP-galactose--N-acetylglucosamine beta-D-galactosyltransferase
Class: Transferases (EC 2.-.-.-) > Glycosyltransferases (EC 2.4.-.-) > Hexosyltransferases (EC 2.4.1.-)
Reaction catalysed:
- N-acetyl-D-glucosamine + UDP-alpha-D-galactose = beta-D-galactosyl-(1->4)-N-acetyl-D-glucosamine + UDP + H(+)
Rhea reactions: N-acetyl-D-glucosamine + UDP-alpha-D-galactose = beta-D-galactosyl-(1->4)-N-acetyl-D-glucosamine + UDP + H(+) (RHEA:17745)
Comments:
- The reaction is catalyzed by a component of EC 2.4.1.22, which is identical with EC 2.4.1.38, and by an enzyme from the Golgi apparatus of animal tissues.
- Formerly EC 2.4.1.98.
Cofactors recorded on its proteins: Mn(2+) (17)
Pathways recorded on its proteins:
- Protein modification; protein glycosylation (17)
- Glycolipid biosynthesis (8)

Swiss-Prot proteins (17 in 6 organisms):
- Bos taurus (Bovine): B4GALT1 (P08037), B4GALT3 (Q5EA87)
- Cricetulus griseus (Chinese hamster) (Cricetulus barabensis griseus): B4GALT2 (Q80WN9), B4GALT3 (Q80WN8), B4GALT4 (Q80WN7)
- Homo sapiens (Human): B4GALT1 (P15291), B4GALT2 (O60909), B4GALT3 (O60512), B4GALT4 (O60513)
- Mus musculus (Mouse): B4galt1 (P15535), B4galt2 (Q9Z2Y2), B4galt3 (Q91YY2), B4galt4 (Q9JJ04)
- Pongo abelii (Sumatran orangutan) (Pongo pygmaeus abelii): B4GALT3 (Q5NVN3)
- Rattus norvegicus (Rat): B4galt1 (P80225), B4galt3 (Q6P768), B4galt4 (Q66HH1)
